Organism: Homo sapiens
Source: DIANA-TarBase

Experimentally supported targets (27):
- ZC3H12A (zinc finger CCCH-type containing 12A)
- RPA2 (replication protein A2)
- RPL15 (ribosomal protein L15)
- AAMP (angio associated migratory cell protein)
- LTAP1 (lipid transport auxiliary protein 1)
- ANXA6 (annexin A6)
- MYO1E (myosin IE)
- SACS (sacsin molecular chaperone)
- RHOH (ras homolog family member H)
- PEX13 (peroxisomal biogenesis factor 13)
- ANKRD12 (ankyrin repeat domain 12)
- HEG1 (heart development protein with EGF like domains 1)
- ATP6V0D1 (ATPase H+ transporting V0 subunit d1)
- TM9SF4 (transmembrane 9 superfamily member 4)
- JUNB (JunB proto-oncogene, AP-1 transcription factor subunit)
- CHEK1 (checkpoint kinase 1)
- CDC25B (cell division cycle 25B)
- SERPINB9 (serpin family B member 9)
- NFAT5 (nuclear factor of activated T cells 5)
- ABHD14B (abhydrolase domain containing 14B)
- SARAF (store-operated calcium entry associated regulatory factor)
- PRPF6 (pre-mRNA processing factor 6)
- NOP2 (NOP2 nucleolar protein)
- CEP104 (centrosomal protein 104)
- MYOM2 (myomesin 2)
- EEF1A1 (eukaryotic translation elongation factor 1 alpha 1)
- FASTK (Fas activated serine/threonine kinase)

microRNA: hsa-miR-1226-3p
